Pseudotetraivprolides biosynthetic gene cluster from Pseudomonas entomophila L48 (MIBiG BGC0003199)

Organism: Pseudomonas entomophila L48 (NCBI taxon 384676)
Biosynthetic class: NRPS; NRPS; NRPS; NRPS; NRPS; NRPS; NRPS; NRPS; PKS, Type I
Locus: CT573326.1, positions 2823250-2885363. Evidence linking the locus to the compound: Knock-out studies [doi:10.1002/anie.202513287]; Heterologous expression [doi:10.1002/anie.202513287]
Annotation: completeness unknown, quality questionable.

Compounds
- Pseudotetraivprolides: C36H58N9O10S2; bioactivity: Cytotoxicity; structure evidence: Mass spectrometry [doi:10.1002/anie.202513287]

References: doi:10.1002/anie.202513287